Ethyl acetate
KEGG compound C00849

Properties
- Formula: C4H8O2
- Exact mass: 88.0524
- Mol weight: 88.11

Reactions
- Acetyl-CoA + Ethanol <=> CoA + Ethyl acetate (R11957, EC 2.3.1.268)
- Ethyl acetate + H2O <=> Acetate + Ethanol (R12515, EC 3.1.1.113)

Comment
- Same as: D02319

Cross-references
- CAS: 141-78-6
- PubChem: 4106
- ChEBI: 27750
- KNApSAcK: C00001308
- PDB-CCD: EEE[PDBj]
- NIKKAJI: J2.952A
